Regulation of Integrated Stress Response Signaling Pathway on Viral Infection and Viral Antagonism
The Regulation of Integrated Stress Response Signaling Pathway on Viral Infection and Viral Antagonism. Yongshu Wu, et al. Front Microbiol. 2021;12:814635. PMC8874136, F3

Diagram of SGs formation under viral infection. SGs formation: EV71, VV, HIV, HCV, SeV, EMCV, RSV, TBEV, MeV, TMEV, Adenovirus, NDV, and SINV infection induce SGs formation through the PKR-eIF2α-P signaling pathway. MeV, Reovirus, SFV, rotavirus (RV), HSV, VSV, MHV, and MRV benefit SGs formation via direct eIF2α phosphorylation (blue color). However, MNV, nervous necrosis virus (NNV) infection, and the expression of IAV-NS1, FMDV-Lpro, PV-3Cpro, TMEMV-Lpro, and EMCV-3C inhibit SGs formation through blocking eIF2α phosphorylation (red color). SGs formation is increased via the PERK-eIF2α-P signaling during human cytomegalovirus (HCMV) infection. SINV infection enhances SGs formation through the GCN2-eIF2α-P signaling pathway.
